Reaction: UDP (MNXM1102128) + cis-3-Hexenyl beta-D-glucoside (MNXM167443) = (3Z)-hex-3-en-1-ol (MNXM1108072) + UDP-alpha-D-glucose (MNXM1364019)
Not balanced or not checked.
Compounds:
- UDP (MNXM1102128; chebi:58223), C9H11N2O12P2, charge -3, SMILES O=C1C=CN([C@@H]2O[C@H](COP(=O)([O-])OP(=O)([O-])[O-])[C@@H](O)[C@H]2O)C(=O)N1
- cis-3-Hexenyl beta-D-glucoside (MNXM167443; sabiorkM:28856)
- (3Z)-hex-3-en-1-ol (MNXM1108072; chebi:28857), C6H12O, charge 0, SMILES CC/C=C\CCO
- UDP-alpha-D-glucose (MNXM1364019; chebi:58885), C15H22N2O17P2, charge -2, SMILES O=C1C=CN([C@@H]2O[C@H](COP(=O)([O-])OP(=O)([O-])O[C@H]3O[C@H](CO)[C@@H](O)[C@H](O)[C@H]3O)[C@@H](O)[C@H]2O)C(=O)N1

The same reaction in each source database:
- SABIO-RK: UDPglucose + Leaf alcohol = UDP + cis-3-Hexenyl beta-D-glucoside

Names: cyanohydrin beta-glucosyltransferase
EC numbers: 2.4.1.85 (cyanohydrin beta-glucosyltransferase)
Source identifiers: SABIO-RK 13488
MetaNetX MNXR144399
